Organism: Pectobacterium atrosepticum (strain SCRI 1043 / ATCC BAA-672) (Erwinia carotovora subsp. atroseptica)

Sub-pathway: 4-aminobutanal from putrescine (transaminase route)
Step 1 of 1: Putrescine aminotransferase, gene patA (ECA1543), UniProt Q6D6Y6, EC 2.6.1.82, 2.6.1.29
  an alkane-alpha,omega-diamine + 2-oxoglutarate => an omega-aminoaldehyde + L-glutamate [RHEA:18217]
  putrescine + 2-oxoglutarate => 1-pyrroline + L-glutamate + H2O [RHEA:12268]
  cadaverine + 2-oxoglutarate => 5-aminopentanal + L-glutamate [RHEA:61624]
  Cofactors: pyridoxal 5'-phosphate
  Evidence for the pathway: by sequence model

Sub-pathway: 4-aminobutanoate from 4-aminobutanal
Step 1 of 1: Gamma-aminobutyraldehyde dehydrogenase, gene patD (ECA1542), UniProt Q6D6Y7, EC 1.2.1.19, 1.2.1.-
  4-aminobutanal + NAD(+) + H2O => 4-aminobutanoate + NADH + 2 H(+) [RHEA:19105]
  5-aminopentanal + NAD(+) + H2O => 5-aminopentanoate + NADH + 2 H(+) [RHEA:61632]
  Function: Catalyzes the oxidation 4-aminobutanal (gamma-aminobutyraldehyde) to 4-aminobutanoate (gamma-aminobutyrate or GABA). This is the second step in one of two pathways for putrescine degradation, where putrescine is converted into 4-aminobutanoate via 4-aminobutanal. Also functions as a 5-aminopentanal dehydrogenase in a a L-lysine degradation pathway to succinate that proceeds via cadaverine, glutarate and L-2-hydroxyglutarate.
  Evidence for the pathway: by sequence model

Pathway: putrescine degradation (amine and polyamine degradation) in Pectobacterium atrosepticum (strain SCRI 1043 / ATCC BAA-672) (Erwinia carotovora subsp. atroseptica).
